Relations of Homo sapiens LINC00589 in Comparative Toxicogenomics Database, through Pathway Commons

LINC00589 is affected by Securinine [PMID 32662633]; aflatoxin B1 [PMID 27153756]; cylindrospermopsin [PMID 24921660]; perfluorononanoic acid [PMID 25812627]; perfluorooctanoic acid [PMID 25812627]; propanal [PMID 26079696].